# diaminopropionate ammonia-lyase
EC 4.3.1.15
Class: Lyases > Carbon-nitrogen lyases > Ammonia-lyases
Systematic name: 2,3-diaminopropanoate ammonia-lyase (adding water; pyruvate-forming)
Also called: diaminopropionatase; alpha,beta-diaminopropionate ammonia-lyase; 2,3-diaminopropionate ammonia-lyase; 2,3-diaminopropanoate ammonia-lyase; 2,3-diaminopropanoate ammonia-lyase (adding H2O; pyruvate-forming)

[Reaction]
* 2,3-diaminopropanoate + H2O = pyruvate + 2 NH3

[Reactions in KEGG]
* Serine <=> Pyruvate + Ammonia (R00223)
* 2,3-Diaminopropanoate + H2O <=> Pyruvate + 2 Ammonia (R00195)

[Substrates]
* 2,3-diaminopropanoate; H2O

[Products]
* pyruvate; NH3

[Comment]
* A pyridoxal phosphate enzyme. Active towards both D- and L-diaminopropanoate. D- and L-serine are poor substrates.

[Orthologs]
* diaminopropionate ammonia-lyase (K01751): E. coli ygeX

[History]
* EC 4.3.1.15 created 1999

[References]
* Nagasawa T et al. Diaminopropionate ammonia-lyase from Salmonella typhimurium. Purification and characterization of the crystalline enzyme, and sequence determination of the pyridoxal 5'-phosphate binding peptide. J Biol Chem 263:958-64 (1988) PMID:3275662
